Pathway: dTTP biosynthesis
Organism: Escherichia coli O81 (strain ED1a)

Class: Pyrimidine metabolism

Member: Thymidylate synthase, gene thyA (ECED1_3283), UniProt B7MZC6, EC 2.1.1.45
  dUMP + (6R)-5,10-methylene-5,6,7,8-tetrahydrofolate = 7,8-dihydrofolate + dTMP [RHEA:12104]
  Location: Cytoplasm
  Function: Catalyzes the reductive methylation of 2'-deoxyuridine-5'-monophosphate (dUMP) to 2'-deoxythymidine-5'-monophosphate (dTMP) while utilizing 5,10-methylenetetrahydrofolate (mTHF) as the methyl donor and reductant in the reaction, yielding dihydrofolate (DHF) as a by-product. This enzymatic reaction provides an intracellular de novo source of dTMP, an essential precursor for DNA biosynthesis.
  Evidence for the pathway: by sequence model
